MNXR199684: beta-galactoside alpha-(2,6)-sialyltransferase

Reaction: CMP + a [protein with EGF-like domain]-3-O-[N-acetyl-alpha-neuraminyl-(2->6)-beta-D-galactosyl-(1->4)-N-acteyl-beta-D-glucosaminyl-(1->3)-alpha-L-fucosyl]-(L-serine/L-threonine) + H(+) = CMP-N-acetyl-beta-neuraminate + a [protein with EGF-like domain]-3-O-[beta-D-galactosyl-(1->4)-N-acteyl-beta-D-glucosaminyl-(1->3)-alpha-L-fucosyl]-(L-serine/L-threonine)
Mass and charge balanced.
EC numbers: 2.4.3.1 (beta-galactoside alpha-(2,6)-sialyltransferase)

The same reaction in each source database:
- MetaCyc RXN-22967: CMP-N-acetyl-beta-neuraminate + a [protein with EGF-like domain]-3-O-[beta-D-galactosyl-(1->4)-N-acteyl-beta-D-glucosaminyl-(1->3)-alpha-L-fucosyl]-(L-serine/L-threonine) => CMP + a [protein with EGF-like domain]-3-O-[N-acetyl-alpha-neuraminyl-(2->6)-beta-D-galactosyl-(1->4)-N-acteyl-beta-D-glucosaminyl-(1->3)-alpha-L-fucosyl]-(L-serine/L-threonine) + H+
